Regulon: NrtR regulon
Species: Vibrio parahaemolyticus RIMD 2210633
Database: RegPrecise 3
Biological process: NAD biosynthesis
Effector: Adenosine diphosphate ribose
Regulator family: NrtR
Regulator locus tag: VPA0308
Regulog: NrtR - Vibrionales
Regulator type: Transcription factor
Regulation mode: repressor
Size: 3 genes in 2 operons
Method: comparative genomics reconstruction; positions are relative to the first gene's start codon

Regulated operons:
- pncB. Site: TTAGTAACAAAAGTTGACAAA at -106 (score 6.2). Genes: pncB (VPA0309): Nicotinate phosphoribosyltransferase (EC 2.4.2.11).
- nrtR-pncA. Site: TTTGTCAACTTTTGTTACTAA at -214 (score 6.2). Genes: nrtR (VPA0308): Nudix-related transcriptional regulator NrtR; pncA (VPA0307): Nicotinamidase (EC 3.5.1.19).
